Cofactor and Prosthetic Group Metabolism in Escherichia coli str. K-12 substr. W3110
Subsystem of iEC1372_W3110, a genome-scale metabolic model of Escherichia coli str. K-12 substr. W3110. It holds 1 reaction and 4 genes.
The model file names no subsystems; reactions are grouped by the subsystem or pathway that their identifiers have in BiGG, VMH, KEGG or MetaCyc, so a group may be only a fragment of its pathway.

1. Hydrogen peroxide reductase (thioredoxin) (THIORDXi), EC 1.11.1.15, 1.11.1.16
   Hydrogen peroxide + Reduced thioredoxin → 2 H2O + Oxidized thioredoxin  (cytosol)
   Genes: (bcp [Y7U_RS12935] and trxA [Y7U_RS18160]) or (bcp [Y7U_RS12935] and Y7U_RS13480) or btuE [Y7U_RS08965]
   MetaNetX MNXR104815